Organism: Haloferax prahovense (strain DSM 18310 / JCM 13924 / TL6)

Sub-pathway: O-acetyl-L-homoserine from L-homoserine
Step 1 of 1: Homoserine O-acetyltransferase, gene metXA, UniProt M0GNC6, EC 2.3.1.31
  L-homoserine + acetyl-CoA = O-acetyl-L-homoserine + CoA [RHEA:13701] PMID:28581482
  Location: Cytoplasm
  Evidence for the pathway: by sequence model

Pathway: L-methionine biosynthesis via de novo pathway (amino-acid biosynthesis) in Haloferax prahovense (strain DSM 18310 / JCM 13924 / TL6).
